MNXR187537: reaction in the MetaNetX namespace

Reaction: S-SAMP-SAP-E1-L-cysteine + Protein-L-lysine = 4 H(+) + an [L-cysteine desulfurase] + N6-monoubiquitinyl-[protein]-L-lysine
Mass and charge balanced.
Compounds:
- S-SAMP-SAP-E1-L-cysteine (MNXM1091431; seedM:cpd36743), C5H9N2O2S*3, charge 2, SMILES [*][NH2+]CC(=O)SC[C@H]([NH2+][*])C([*])=O
- Protein-L-lysine (MNXM680858; seedM:cpd27940), C6H14N2O*2, charge 2, SMILES [*][NH2+][C@@H](CCCC[NH3+])C([*])=O
- H(+) (MNXM1; mnx:PROTON), H, charge 1, SMILES [H+]
- an [L-cysteine desulfurase] (MNXM6308; metacycM:L-Cysteine-Desulfurases), C3H5NOS*2, charge 0, SMILES [*]N[C@@H](CS)C([*])=O
- N6-monoubiquitinyl-[protein]-L-lysine (MNXM6407; chebi:134522), C8H14N3O2*3, charge 0, SMILES [*]NCC(=O)NCCCC[C@H](N[*])C([*])=O

The same reaction in each source database:
- ModelSEED rxn47606: Protein-L-lysine + S-SAMP-SAP-E1-L-cysteine = L-Cysteine-Desulfurases + PROTEIN-N-UBIQUITYL-LYSINE
